Organism: Homo sapiens
Source: CORUM
Cell line: HEK 293 cells
Purification: confocal microscopy
Reference: PMID 19718020

Subunits (1):
- KCNMA1 (potassium calcium-activated channel subfamily M alpha 1): Calcium-activated potassium channel subunit alpha-1

Complex: KCNMA1 homotetramer
It is formed as a tetramer of alpha-subunits expressed from the Slo1 gene, which in the human genome is called KCNMA1. A potassium channel that is activated by either membrane depolarization or an elevation in cytosolic Ca2+, facilitating the efflux of potassium ions (PubMed:29330545).
Functions: voltage-gated potassium channel activity; calcium-activated potassium channel activity; potassium ion transmembrane transport
Drugs: Chlorzoxazone reversibly increased Ca(2+)-activated K(+) current (I(K(Ca))) in a concentration-dependent manner with an EC(50) value of 30 microM. The chlorzoxazone-stimulated I(K(Ca)) was inhibited by iberitoxin (200 nM) or clotrimazole (10 microM), but not by glibenclamide (10 microM) or apamin (200 nM). Chlorzoxazone (30 microM) suppressed voltage-dependent L-type Ca(2+) current in mice (PMID: 12480161).
